A KEGG ortholog group

[Pathways]
* EGFR tyrosine kinase inhibitor resistance (map01521)
* Chemokine signaling pathway (map04062)
* FoxO signaling pathway (map04068)
* Mitophagy - animal (map04137)
* PI3K-Akt signaling pathway (map04151)
* AMPK signaling pathway (map04152)
* Longevity regulating pathway (map04211)
* Longevity regulating pathway - worm (map04212)
* Longevity regulating pathway - multiple species (map04213)
* Cellular senescence (map04218)
* Axon regeneration (map04361)
* Neurotrophin signaling pathway (map04722)
* Prolactin signaling pathway (map04917)
* Alcoholic liver disease (map04936)
* Shigellosis (map05131)
* Chemical carcinogenesis - reactive oxygen species (map05208)
* Endometrial cancer (map05213)
* Non-small cell lung cancer (map05223)

[Functional classification]
* KEGG Orthology (KO) > Brite Hierarchies > Protein families: genetic information processing > Transcription factors
* Transcription factors > Eukaryotic type > Helix-turn-helix > Fork head/winged helix other regulators

The ortholog described above: forkhead box protein O3
KEGG ortholog K09408
Symbol: FOXO3

[Genes in model organisms]
* Homo sapiens (human): FOXO3
* Mus musculus (house mouse): Foxo3
* Drosophila melanogaster (fruit fly): foxo
* Caenorhabditis elegans (nematode): daf-16
* Rattus norvegicus (rat): Foxo3
* Danio rerio (zebrafish): foxo3b, foxo3a

[References]
* Anderson MJ et al. Cloning and characterization of three human forkhead genes that comprise an FKHR-like gene subfamily. Genomics 47:187-99 (1998) PMID:9479491
* Lehtinen MK et al. A conserved MST-FOXO signaling pathway mediates oxidative-stress responses and extends life span. Cell 125:987-1001 (2006) doi:10.1016/j.cell.2006.03.046
